(GlcNAc)5 (Man)3
KEGG glycan G05642

Properties:
Mass: 1520.4
Composition: (GlcNAc)5 (Man)3

Cross-references:
CCSD:
GlyTouCan: G57932KD
JCGGDB: JCGG-STR011813
